capeserod
Type: synthetic organic

Targets:
5-HT1A receptor [HTR1A] (agonist, partial agonist; pKi 6.0; human; PMID 12130738)
5-HT1B receptor [HTR1B] (agonist, partial agonist; pKi 5.3; human; PMID 12130738)
5-HT1D receptor [HTR1D] (agonist, partial agonist; pKi 5.1; human; PMID 12130738)
5-HT2A receptor [HTR2A] (agonist, partial agonist; pKi 5.9; human; PMID 12130738)
5-HT2B receptor [HTR2B] (agonist, partial agonist; pKi 5.8; human; PMID 12130738)
5-HT2C receptor [HTR2C] (agonist, partial agonist; pKi 5.3; human; PMID 12130738)
5-HT4 receptor [HTR4] (agonist, partial agonist; pKi 9.2; human; PMID 12130738)
5-HT6 receptor [HTR6] (agonist, partial agonist; pKi 5.6; human; PMID 12130738)
5-HT7 receptor [HTR7] (agonist, partial agonist; pKi 5.5; human; PMID 12130738)